EC 2.7.11.1: non-specific serine/threonine protein kinase (BRENDA) (part 7 of 28)
Function in Homo sapiens: evolution (STK38 is a member of the NDR family, which functions in cell-cyclerelated processes) [Fukasawa 2015b]; malfunction (the cellular depletion of STK38 has no effect on the G1-phase transition under normal conditions, but leads to a slight increase in G1 arrest after X-ray irradiation. The depletion of STK38 alone may be insufficient to activate the G1 checkpoint. STK38 depletion has no effect on the distribution of cells in S-phase under normal conditions) [Fukasawa 2015b]; physiological function (serine-threonine kinase 38 regulates CDC25A stability and the DNA damage-induced G2/M checkpoint. Enzyme STK38 is required for CDC25A degradation. Phosphorylation of Ser76 by STK38 regulates CDC25A's stability. Wild-type CDC25A is rapidly degraded, whereas the S76A mutant remains stable. STK38 is not involved in regulating the S-phase checkpoint, but enzyme CHK1 regulates the S-phase checkpoint by phosphorylating CDC25A at a number of sites, including Ser124. While CHK1 phosphorylates CDC25A at multiple sites, STK38's phosphorylation of CD25A may be more limited) [Fukasawa 2015b]; malfunction (CK2 inhibition or protein phosphatase 2A activation decrease NS2 phosphorylation) [Mohl 2016b]; physiological function (human host cell CK2 activity is important for bluetongue virus (BTV) replication. Host cell factor, protein phosphatase 2A, PP2A, is involved in NS2 dephosphorylation and, together with CK2, regulates viral inclusion bodies, VIBs, morphology and virus replication. Viral VIBs are predominantly comprised of a BTV-encoded non-structural protein 2, NS2. The two host enzymes influence the dynamic nature of VIB assembly/disassembly, and these concerted activities may be relevant to the assembly and the release of these cores from VIBs) [Mohl 2016b]; evolution (casein kinase 1delta (CK1dellta) is an evolutionarily conserved serine/threonine kinase) [Greer 2014b]; malfunction (inhibition of casein kinase 1 delta blocks primary ciliogenesis in human telomerase reverse transcriptase immortalized retinal pigmented epithelial cells. Overexpression of an AKAP450 fragment containing the CK1delta-binding site inhibits Golgi-derived microtubule nucleation, Golgi distribution of intraflagellar transport protein 20 homologue, and ciliogenesis. CK1delta inhibition also alters pericentrosomal or ciliary distribution of several proteins involved in ciliary transport, including centrosomal protein of 290 kDa, pericentriolar material protein 1, and polycystin-2, as well as the Golgi distribution of its binding partner, A-kinase anchor protein 450 (AKAP450). AKAP450 distribution is dispersed by CK1delta inhibition. Knockdown of CK1delta in hTERT-RPE cells stably expressing GFP-tagged IFT20 disrupts the intracellular distribution of IFT20, consistent with perturbation of the GM130 staining pattern) [Greer 2014b]
Function in Homo sapiens: physiological function (casein kinase 1delta functions at the centrosome and Golgi to promote ciliogenesis. CK1delta functions to coordinate the positioning and activity of multiple ciliary effectors, such as Rab11a and Rab8a, CEP290, PCM1, and IFT20, to mediate transport of polycystin-2 and other membrane cargo from the Golgi to the basal body and nascent cilium. CK1delta is required for microtubule nucleation at the Golgi and maintenance of Golgi integrity. CK1delta mediates primary ciliogenesis by multiple mechanisms, one involving its centrosomal function and another dependent on its interaction with AKAP450 at the Golgi, where it is important for maintaining Golgi organization and polarized trafficking of multiple factors that mediate ciliary transport) [Greer 2014b]; physiological function (casein kinase 1 (CK1) phosphorylates S839 and is responsible for the basolateral localization of transient receptor potential melastatin-like 4, TRPM4, a plasma membrane Ca2+-activated non-selective cation channel expressed in a wide range of human tissues. TRPM4 participates in a variety of physiological processes such as T cell activation, myogenic vasoconstriction, and allergic reactions. Role for S839 phosphorylation in the basolateral expression of TRPM4 channels in epithelial cells. Human TRPM4 contains about 130 serine and threonine and about 27 tyrosine residues in its sequence that can be potentially phosphorylated by different kinases. CK1 activity regulates TRPM4 basolateral localization) [Cerda 2015b]; malfunction (pharmacological inhibition or genetic ablation of CK2 blocks the phosphorylation of OTUB1 at Ser16 and its nuclear localization in various cells) [Herhaus 2015b]; physiological function (casein kinase 2 (CK2) phosphorylates the deubiquitylase OTUB1 at Ser16 to trigger its nuclear localization and accumulation. OTUB1 is a member of the ovarian tumor domain protease (OTU) family of deubiquitylating enzymes (DUBs). DUBs are isopeptidases that remove attached ubiquitin chains or molecules from their targets. OTUB1 functions in deubiquitylating K48-linked ubiquitin chains as well as inhibiting the action of E2 ubiquitin-conjugating enzymes. The phosphorylation of OTUB1 at Ser16 does not alter its catalytic activity in vitro and the interactions with UBE2N. But the phosphorylation at Ser16 and subsequent nuclear localization of OTUB1 is essential for cells to repair ionizing radiation-induced DNA damage in osteosarcoma U2OS cells. Phosphorylation-dependent recruitment of OTUB1 to its other targets may also be likely. Phosphorylation of OTUB1 at Ser16 impacts IR-induced DNA-damage repair. Nuclear localization of OTUB1 may be necessary for DSB-induced 53BP1 foci formation) [Herhaus 2015b]
Function in Homo sapiens: physiological function (important role of Pim1 kinase in regulating hematopoietic stem cell (HSC) cell proliferation and survival, and relative role of individual Pim kinase in hematopoietic stem cell functions and regulation, overview) [An 2013b]; overexpression of microRNA miR-455 decreases protein expression of RAF proto-oncogene serine/threonine-protein kinase (RAF1) but has no effect on mRNA level. miR-455 regulates RAF1 expression directly. Overexpression of miR-455 significantly inhibits the proliferation and the invasion of SW480, but has no effect on apoptosis. Overexpression of RAF1 partially reverses the inhibitory effect of miR-455 on the growth and the invasion of SW-480. MicroRNAs (miRNAs) are a class of small (18-25 nucleotides long) noncoding RNAs with important posttranscriptional regulatory functions. miRNAs play important roles in various physiological and pathological processes including carcinogenesis in various solid cancers including colorectal cancer [Chai 2015b]; drug target (anti-cancer drug resistance restricts the efficacy of chemotherapy in malignant tumors. Casein kinase 2alpha (CK2alpha) is highly expressed in 5-fluorouracil (5FU)-resistant colorectal cancer cells. Casein kinase 2alpha enhances 5-fluorouracil resistance in colorectal cancer cells by inhibiting endoplasmic reticulum stress. 5FU treatment in combination with a CK2alpah inhibitor may exert a synergistic effect against drug-resistant cancer cells) [Kim 2020]; evolution (S47 in CDK5 is evolutionarily conserved with a serine at this position in human, bovine, rat, mouse and Drosophila CDK5 and a substitution with threonine in yeast) [Roach 2018]; malfunction (overactivation of the enzyme (CDK5) has been implicated in several pathologies including neurodegeneration, cancer cell metastasis and type II diabetes) [Roach 2018]; physiological function (the enzyme (CDK5) is essential for embryonic development) [Roach 2018]; drug target (N-[5-(4-fluorophenyl)-1H-pyrazol-3-yl]-6,7-dimethoxyquinazolin-4-amine is a valuable lead molecules with great potential for CK1delta inhibitor development targeting neurodegenerative disorders and cancer) [Karthikeyan 2017]; drug target (the enzyme is an important target for reversible male contraception) [Hawkinson 2017]; physiological function (serine/threonine kinases such as Ataxia-telangiectasia and Rad3-Related (ATR) is a major regulators of DNA damage response, since after sensing stalled DNA replication forks, DNA double- or single-strand breaks, it may directly phosphorylate and activate its downstream targets, that play a key role in DNA repair, cell cycle arrest and apoptotic cell death. Activated ATR phosphorylated substrates play a vital role during the inhibition of cell cycle progression. They are also essential for upregulation of DNA damage response genes) [Rozpedek 2019]
Function in Homo sapiens: physiological function (serine/threonine kinases such as Ataxia-telangiectasia mutated (ATM) is a major regulators of DNA damage response, since after sensing stalled DNA replication forks, DNA double- or single-strand breaks, it may directly phosphorylate and activate its downstream targets, that play a key role in DNA repair, cell cycle arrest and apoptotic cell death. Activated ATM phosphorylated substrates play a vital role during the inhibition of cell cycle progression. They are also essential for upregulation of DNA damage response genes) [Rozpedek 2019]; physiological function (the enzyme is directly associated with cancer development and progression. PERK is an essential serine/threonine kinase that has a significant influence on cell cycle regulation. Due to the fact that PERK links ER stress with cell cycle progression it constitutes a key mediator of checkpoint essential for re-establish a cellular homeostasis) [Rozpedek 2019]; malfunction (hyperactivation of Akt is associated with oncogenic changes in the growth, survival, and chemoresistance of cancer cells) [Gocher 2017]; physiological function (miR-217-casein kinase-2 cross talk regulates ERK activation in ganglioglioma) [Majumdar 2017]; physiological function (the enzyme is essential for cell division) [Dick 2020]
Expression in Homo sapiens: down-regulated (baicalin, one of the major compounds in the Chinese medical herb Scutellaria baicalensis, reduces enzyme expression and activity in badder cancer cells T24) [Lin C.; Tsai S.C.; Tseng M.T.; Peng S.F.; Kuo S.C.; Lin M.W.; Hsu Y.M.; Lee M.R.; Amagaya S.; Huang W.W.; Wu T.S.; Yang J.S. 2013]; up-regulated (interleukin-6 and TNF family cytokines, TNFalpha, BAFF and APRIL, but not IGF-1 cooperatively enhance the expression of the serine/threonine kinase Pim-2 in multiple myeloma cells. Interleukin-6 and TNF family cytokines cooperatively enhance Pim-2 expression. Cucurbitacin I suppresses the Pim-2 upregulation by interleukin-6. Pim-2 upregulation by TNFalpha is suppressed by parthenolide. STAT3 and NF-kappaB activation mediates Pim-2 upregulation in mutiple myeloma cells) [Asano 2011]; up-regulated (enzyme expression is frequently up-regulated in CRC clinical samples at the protein levels and significantly associated with tumor differentiation grade, lymph node metastasis, TNM stage, and patient death) [Hu 2015]; up-regulated (enzyme activity is stimulated by oxidative stresses such as hydrogen peroxide and X-ray irradiation) [Fukasawa 2015a]; down-regulated (overexpression of miR-455 decreases protein expression of RAF proto-oncogene serine/threonine-protein kinase RAF1 but has no effect on mRNA level) [Chai 2015a]; up-regulated (after norepinephrine administration, caseine kinase 2 (CK2), is induced and more active in primary white adipocytes compared to both brown and beige adipocytes. CK2 activity is induced in the inguinal white adipose tissue depot after high-fat feeding. This increase in CK2 activity is selective for white adipose tissue since no change in CK2 activity is found in brown adipose tissue) [Enerbaeck 2015b]; down-regulated (overexpression of microRNA miR-455 decreases protein expression of RAF proto-oncogene serine/threonine-protein kinase (RAF1) but has no effect on mRNA level. miR-455 regulates RAF1 expression directly. Overexpression of miR-455 significantly inhibits the proliferation and the invasion of SW480, but has no effect on apoptosis. Overexpression of RAF1 partially reverses the inhibitory effect of miR-455 on the growth and the invasion of SW480) [Chai 2015b]
Localisation in Homo sapiens: membrane (phosphorylation of the hydrophobic motif at the extreme C terminus of PKB gamma may facilitate translocation of the kinase to the membrane) [Brodbeck 2001]; centrosome (presence in the centrosome appears to be enhanced during osmotic stress) [Brede 2000]; cytoplasm [Brede 2000, Auer 2005]; Golgi apparatus (Brefeldin A-sensitive Golgi compartment) [Brede 2000]; nucleus [Brede 2000, Kojima 2001b, Auer 2005, Sommer 2013, Herhaus 2015b]; membrane (distinct lateral and/or basal plasma membrane domains in different epithelial cell types) [Cohen 1998]; membrane (transmembrane protein) [Sossey-Alaoui 1999]; cytosol [Okazaki 2000, Kenyon 2003]; Golgi membrane (coexpression of PAK4 and the constitutively active Cdc42HsV12 causes the redistribution of PAK4 to the brefeldin A-sensitive compartment of the Golgi membrane and the subsequent induction of filopodia and actin polymerization) [Abo 1998]; nucleus (mainly localized in the nucleus) [Wang 2001a]; kinetochore [Taylor 1998, Ouyang 1998, Chan 1998]; hBub1 protein colocalizes with a centromere-kinetochore antigen CREST in interphase, mitotic prophase, and nocodazole-treated cells [Ouyang 1998]; nucleus (predominantly localized in) [Hess 1998]; cytoplasm (distributed diffusibly in cytoplasm in the mitotic phase) [Sato 1997]; nucleus (the enzyme is localized primarily in nuclei in interphase) [Sato 1997]; nuclear body (HIPK2 colocalizes with Daxx in promyelotic leukemia nuclear bodies) [Hofmann 2003]; cytoplasm (CKalpha in normoxia) [Mottet 2005]; membrane (CK2beta in hypoxia) [Mottet 2005]; cytosol (juxtanuclear, isozyme PKNalpha, no isozyme PKNbeta) [Mukai 2003]; endoplasmic reticulum (isozyme PKNalpha) [Mukai 2003]; endosome (isozyme PKNalpha) [Mukai 2003]; membrane (isozyme PKNalpha) [Mukai 2003]; nucleus (isozyme PKNbeta) [Mukai 2003]; perinuclear space (isozyme PKNbeta) [Mukai 2003]; vesicle (isozyme PKNalpha) [Mukai 2003]; microtubule [Cho 2003, Hernandez 2004, Cho 2004, Zhang 2006, Lambourne 2005]; nucleus (GSK-3 after cell treatment with lithium) [Hernandez 2004]; nucleocytoplasmic shuttling regulated by a CRm-1-dependent mechanism, involving the C1b domain, and the C1a domain containing a nuclear export signal sequence [Auer 2005]; cytosol (low activity) [Lambourne 2005]; membrane (mainly) [Lambourne 2005]; nucleus (immunohistochemic detection of CK2 catalytic domain CK2alpha, nuclear localization is associated with high-grade tumors and a poor prognostic factor, overview) [Laramas 2007]
Localisation in Homo sapiens: cytosol (active enzyme form, under basal conditions, LKB1 is localized to the nucleus where it has limited catalytic activity. The pseudokinase sterile-20-related adaptor (STRAD) enhances the cytosolic localization of LKB1 by acting as an adaptor between exportins (CRM1 and exportin7) and LKB1) [Calamaras 2012]; nucleus (under basal conditions, LKB1 is localized to the nucleus where it has limited catalytic activity compared to the cytosolic form) [Calamaras 2012]; cell membrane (the enzyme subunits are recruited to the cell membrane following activation of receptor tyrosine kinases and G protein-coupled receptors) [Matheny 2016]; cytoplasmic vesicle [Sommer 2013]; membrane (role for the FATC domain as membrane anchor of phosphatidylinositol 3-kinase-related kinases (PIKK)) [Sommer 2013]; centrosome [Greer 2014b]; Golgi apparatus [Greer 2014b]
Source tissue in Homo sapiens: cell culture (HepG2 cell) [Mizuno 1994]; cell culture (SKOV3 ovarian carcinoma cell) [Conus 2002]; SKOV-3 cell [Conus 2002]; brain [Kobayashi 1999b, Coffer 1991, Shaw 1993, Yntema 1999, Nagase 1997, Kuroyanagi 1998, Stapleton 1996, Nagase 1998, Aoki 2004, Cho 2003, Hernandez 2004, Cho 2004, Stoothoff 2005, Zhang 2006]; kidney [Kobayashi 1999b, Yntema 1999, Kuroyanagi 1998, Stapleton 1996]; liver [Kobayashi 1999b, Grove 1991, Kuroyanagi 1998, Stapleton 1996]; SGK3 is expressed in all tissues examined, but SGK2 mRNA is only present at significant levels in liver, kidney and pancreas and, at lower levels, in the brain [Kobayashi 1999b]; pancreas [Kobayashi 1999b, Kuroyanagi 1998, Maloverjan 2010]; cell culture (hepatoma cell line) [Waldegger 1997]; cell culture (cell lines MCF-7 and WI38) [Jones 1991a, Jones 1991b]; fibroblast [Coffer 1991, Pangilinan 1997]; heart [Coffer 1991, Kuroyanagi 1998]; lung [Coffer 1991, Kuroyanagi 1998, Stapleton 1996, Swords 2010]; liver (not highly expressed) [Masure 1999]; expressed widely [Masure 1999]; skeletal muscle (not highly expressed) [Masure 1999]; cell culture (ovarian carcinoma cell lines) [Cheng 1992]; placenta [Bjorbaek 1995, Kuroyanagi 1998]; cell culture (HeLa cells) [Moller 1994, Hanks 1987, Okazaki 2000, Kojima 2001b]; brain (different expression of the myotonin protein kinase gene in discrete areas of brain) [Gennarelli 1995]; skeletal muscle [Zhao 1995, Kuroyanagi 1998, Matheny 2016]; erythroleukemia cell [Saitoh 1998]; testis (accumulates in late zygotene and pachytene spermatocytes and is present along synapsed meiotic chromosomes, localizes along the unsynapsed axes of X and Y chromosomes in pachytene spermatocytes) [Flaggs 1997]; brain (fetal and adult) [Sossey-Alaoui 1999]; brain (fetal) [Matsumoto 1999]; brain (four splicing variants of KIAA0369: KIAA0369-AS-type A, short version, KIAA0369-AL-type A, long version, KIAA0369-BS-type B, short version, and KIAA0369-BL-type B, long version. KIAA0369-B, which lacks the DC domain and maintains the kinase domain, is expressed in adult as well as fetal brain, but the variants that included the DC domain, KIAA0369-A, is expressed predominantly in fetal brain. In the adult brain, KIAA0369 is expressed in all 15 different regions examined, more intensely in cerebral cortex, occipital pole, frontal lobe, amygdala, and hippocampus, and less intensely in corpus callosum and thalamus) [Omori 1998]; testis [Kitabayashi 1997, Mukai 2003]; T-lymphocyte [Lozeman 1990]

References:
[Mizuno 1994] Mizuno, K.; Okano, I.; Ohashi, K.; Nunoue, K.; Kuma, K.; Miyata, T.; Nakamura, T. Identification of a human cDNA encoding a novel protein kinase with two repeats of the LIM/double zinc finger motif (1994), Oncogene, 9, 1605-1612.
[Conus 2002] Conus, N.M.; Hannan, K.M.; Cristiano, B.E.; Hemmings, B.A.; Pearson, R.B. Direct identification of tyrosine 474 as a regulatory phosphorylation site for the Akt protein kinase (2002), J. Biol. Chem., 277, 38021-38028.
[Kobayashi 1999b] Kobayashi, T.; Deak, M.; Morrice, N.; Cohen, P. Characterization of the structure and regulation of two novel isoforms of serum- and glucocorticoid-induced protein kinase (1999), Biochem. J., 344, 189-197.
[Waldegger 1997] Waldegger, S.; Barth, P.; Raber, G.; Lang, F. Cloning and characterization of a putative human serine/threonine protein kinase transcriptionally modified during anisotonic and isotonic alterations of cell volume (1997), Proc. Natl. Acad. Sci. USA, 94, 4440-4445.
[Jones 1991a] Jones, P.F.; Jakubowicz, T.; Pitossi, F.J.; Maurer, F.; Hemmings, B.A. Molecular cloning and identification of a serine/threonine protein kinase of the second-messenger subfamily (1991), Proc. Natl. Acad. Sci. USA, 88, 4171-4175.
[Coffer 1991] Coffer, P.J.; Woodgett, J.R. Molecular cloning and characterisation of a novel putative protein-serine kinase related to the cAMP-dependent and protein kinase C families (1991), Eur. J. Biochem., 201, 475-481.
[Brodbeck 2001] Brodbeck, D.; Hill, M.M.; Hemmings, B.A. Two splice variants of protein kinase B gamma have different regulatory capacity depending on the presence or absence of the regulatory phosphorylation site serine 472 in the carboxyl-terminal hydrophobic domain (2001), J. Biol. Chem., 276, 29550-29558.
[Masure 1999] Masure, S.; Haefner, B.; Wesselink, J.J.; Hoefnagel, E.; Mortier, E.; Verhasselt, P.; Tuytelaars, A.; Gordon, R.; Richardson, A. Molecular cloning, expression and characterization of the human serine/threonine kinase Akt-3 (1999), Eur. J. Biochem., 265, 353-360.
[Grove 1991] Grove, J.R.; Banerjee, P.; Balasubramanyam, A.; Coffer, P.J.; Price, D.J.; Avruch, J.; Woodgett, J.R. Cloning and expression of two human p70 S6 kinase polypeptides differing only at their amino termini (1991), Mol. Cell. Biol., 11, 5541-5550.
[Cheng 1992] Cheng, J.Q.; Godwin, A.K.; Bellacosa, A.; Taguchi, T.; Franke, T.F.; Hamilton, T.C.; Tsichlis, P.N.; Testa, J.R. AKT2, a putative oncogene encoding a member of a subfamily of protein-serine/threonine kinases, is amplified in human ovarian carcinomas (1992), Proc. Natl. Acad. Sci. USA, 89, 9267-9271.
[Jones 1991b] Jones, P.F.; Jakubowicz, T.; Hemmings, B.A. Molecular cloning of a second form of rac protein kinase (1991), Cell Regul., 2, 1001-1009.
[Bjorbaek 1995] Bjorbaek, C.; Vik, T.A.; Echwald, S.M.; et al. Cloning of a human insulin-stimulated protein kinase (ISPK-1) gene and analysis of coding regions and mRNA levels of the ISPK-1 and the protein phosphatase-1 genes in muscle from NIDDM patients (1995), Diabetes, 44, 90-97.
[Moller 1994] Moller, D.E.; Xia, C.H.; Tang, W.; Zhu, A.X.; Jakubowski, M. Human rsk isoforms: cloning and characterization of tissue-specific expression (1994), Am. J. Physiol., 266, C351-359.
[Gennarelli 1995] Gennarelli, M.; Lucarelli, M.; Zelano, G.; Pizzuti, A.; Novelli, G.; Dallapiccola, B. Different expression of the myotonin protein kinase gene in discrete areas of human brain (1995), Biochem. Biophys. Res. Commun., 216, 489-494.
[Shaw 1993] Shaw, D.J.; McCurrach, M.; Rundle, S.A.; Harley, H.G.; Crow, S.R.; Sohn, R.; Thirion, J.P.; Hamshere, M.G.; Buckler, A.J.; Harper, P.S.; et al. Genomic organization and transcriptional units at the myotonic dystrophy locus (1993), Genomics, 18, 673-679.
[Zhao 1995] Zhao, Y.; Bjorbaek, C.; Weremowicz, S.; Morton, C.C.; Moller, D.E. RSK3 encodes a novel pp90rsk isoform with a unique N-terminal sequence: growth factor-stimulated kinase function and nuclear translocation (1995), Mol. Cell. Biol., 15, 4353-4363.
[Saitoh 1998] Saitoh, M.; ten Dijke, P.; Miyazono, K.; Ichijo, H. Cloning and characterization of p70(S6K beta) defines a novel family of p70 S6 kinases (1998), Biochem. Biophys. Res. Commun., 253, 470-476.
[Yntema 1999] Yntema, H.G.; van den Helm, B.; Kissing, J.; et al. A novel ribosomal S6-kinase (RSK4; RPS6KA6) is commonly deleted in patients with complex X-linked mental retardation (1999), Genomics, 62, 332-343.
[Brede 2000] Brede, G.; Solheim, J.; Troen, G.; Prydz, H. Characterization of PSKH1, a novel human protein serine kinase with centrosomal, golgi, and nuclear localization (2000), Genomics, 70, 82-92.
[Hanks 1987] Hanks, S.K. Homology probing: identification of cDNA clones encoding members of the protein-serine kinase family (1987), Proc. Natl. Acad. Sci. USA, 84, 388-392.
[Flaggs 1997] Flaggs, G.; Plug, A.W.; Dunks, K.M.; Mundt, K.E.; Ford, J.C.; Quiggle, M.R.; Taylor, E.M.; Westphal, C.H.; Ashley, T.; Hoekstra, M.F.; Carr, A.M. Atm-dependent interactions of a mammalian chk1 homolog with meiotic chromosomes (1997), Curr. Biol., 7, 977-986.
[Cohen 1998] Cohen, A.R.; Woods, D.F.; Marfatia, S.M.; Walther, Z.; Chishti, A.H.; Anderson, J.M.; Wood, D.F. Human CASK/LIN-2 binds syndecan-2 and protein 4.1 and localizes to the basolateral membrane of epithelial cells (1998), J. Cell Biol., 142, 129-138.
[Sossey-Alaoui 1999] Sossey-Alaoui, K.; Srivastava, A.K. DCAMKL1, a brain-specific transmembrane protein on 13q12.3 that is similar to doublecortin (DCX) (1999), Genomics, 56, 121-126.
[Matsumoto 1999] Matsumoto, N.; Pilz, D.T.; Ledbetter, D.H. Genomic structure, chromosomal mapping, and expression pattern of human DCAMKL1 (KIAA0369), a homologue of DCX (XLIS) (1999), Genomics, 56, 179-183.
[Omori 1998] Omori, Y.; Suzuki, M.; Ozaki, K.; Harada, Y.; Nakamura, Y.; Takahashi, E.; Fujiwara, T. Expression and chromosomal localization of KIAA0369, a putative kinase structurally related to Doublecortin (1998), J. Hum. Genet., 43, 169-177.
[Nagase 1997] Nagase, T.; Ishikawa, K.; Nakajima, D.; Ohira, M.; Seki, N.; Miyajima, N.; Tanaka, A.; Kotani, H.; Nomura, N.; Ohara, O. Prediction of the coding sequences of unidentified human genes. VII. The complete sequences of 100 new cDNA clones from brain which can code for large proteins in vitro (1997), DNA Res., 4, 141-150.
[Okazaki 2000] Okazaki, N.; Yan, J.; Yuasa, S.; Ueno, T.; Kominami, E.; Masuho, Y.; Koga, H.; Muramatsu, M. Interaction of the Unc-51-like kinase and microtubule-associated protein light chain 3 related proteins in the brain: possible role of vesicular transport in axonal elongation (2000), Brain Res. Mol. Brain Res., 85, 1-12.
[Kuroyanagi 1998] Kuroyanagi, H.; Yan, J.; Seki, N.; Yamanouchi, Y.; Suzuki, Y.; Takano, T.; Muramatsu, M.; Shirasawa, T. Human ULK1, a novel serine/threonine kinase related to UNC-51 kinase of Caenorhabditis elegans: cDNA cloning, expression, and chromosomal assignment (1998), Genomics, 51, 76-85.
[Stapleton 1996] Stapleton, D.; Mitchelhill, K.I.; Gao, G.; Widmer, J.; Michell, B.J.; Teh, T.; House, C.M.; Fernandez, C.S.; Cox, T.; Witters, L.A.; Kemp, B.E. Mammalian AMP-activated protein kinase subfamily (1996), J. Biol. Chem., 271, 611-614.
[Kitabayashi 1997] Kitabayashi, A.N.; Kusuda, J.; Hirai, M.; Hashimoto, K. Cloning and chromosomal mapping of human casein kinase I gamma 2 (CSNK1G2) (1997), Genomics, 46, 133-137.
[Lozeman 1990] Lozeman, F.J.; Litchfield, D.W.; Piening, C.; Takio, K.; Walsh, K.A.; Krebs, E.G. Isolation and characterization of human cDNA clones encoding the alpha and the alpha' subunits of casein kinase II (1990), Biochemistry, 29, 8436-8447.
[Abo 1998] Abo, A.; Qu, J.; Cammarano, M.S.; Dan, C.; Fritsch, A.; Baud, V.; Belisle, B.; Minden, A. PAK4, a novel effector for Cdc42Hs, is implicated in the reorganization of the actin cytoskeleton and in the formation of filopodia (1998), EMBO J., 17, 6527-6540.
[Kojima 2001b] Kojima, T.; Zama, T.; Wada, K.; Onogi, H.; Hagiwara, M. Cloning of human PRP4 reveals interaction with Clk1 (2001), J. Biol. Chem., 276, 32247-32256.
[Nagase 1998] Nagase, T.; Ishikawa, K.; Miyajima, N.; Tanaka, A.; Kotani, H.; Nomura, N.; Ohara, O. Prediction of the coding sequences of unidentified human genes. IX. The complete sequences of 100 new cDNA clones from brain which can code for large proteins in vitro (1998), DNA Res., 5, 31-39.
[Wang 2001a] Wang, Y.; Hofmann, T.G.; Runkel, L.; Haaf, T.; Schaller, H.; Debatin, K.; Hug, H. Isolation and characterization of cDNAs for the protein kinase HIPK2 (2001), Biochim. Biophys. Acta, 1518, 168-172.
[Pangilinan 1997] Pangilinan, F.; Li, Q.; Weaver, T.; Lewis, B.C.; Dang, C.V.; Spencer, F. Mammalian BUB1 protein kinases: map positions and in vivo expression (1997), Genomics, 46, 379-388.
[Taylor 1998] Taylor, S.S.; Ha, E.; McKeon, F. The human homologue of Bub3 is required for kinetochore localization of Bub1 and a Mad3/Bub1-related protein kinase (1998), J. Cell. Biol., 142, 1-11.
[Ouyang 1998] Ouyang, B.; Lan, Z.; Meadows, J.; Pan, H.; Fukasawa, K.; Li, W.; Dai, W. Human Bub1: a putative spindle checkpoint kinase closely linked to cell proliferation (1998), Cell Growth Differ., 9, 877-885.
[Chan 1998] Chan, G.K.; Schaar, B.T.; Yen, T.J. Characterization of the kinetochore binding domain of CENP-E reveals interactions with the kinetochore proteins CENP-F and hBUBR1 (1998), J. Cell. Biol., 143, 49-63.
[Hess 1998] Hess, G.F.; Drong, R.F.; Weiland, K.L.; Slightom, J.L.; Sclafani, R.A.; Hollingsworth, R.E. A human homolog of the yeast CDC7 gene is overexpressed in some tumors and transformed cell lines (1998), Gene, 211, 133-140.
[Sato 1997] Sato, N.; Arai, K.; Masai, H. Human and Xenopus cDNAs encoding budding yeast Cdc7-related kinases: in vitro phosphorylation of MCM subunits by a putative human homologue of Cdc7 (1997), EMBO J., 16, 4340-4351.
[Aoki 2004] Aoki, M.; Yokota, T.; Sugiura, I.; Sasaki, C.; Hasegawa, T.; Okumura, C.; Ishiguro, K.; Kohno, T.; Sugio, S.; Matsuzaki, T. Structural insight into nucleotide recognition in tau-protein kinase I/glycogen synthase kinase 3 beta (2004), Acta Crystallogr. Sect. D, 60, 439-446.
[Hofmann 2003] Hofmann, T.G.; Stollberg, N.; Schmitz, M.L.; Will, H. HIPK2 regulates transforming growth factor-beta-induced c-Jun NH(2)-terminal kinase activation and apoptosis in human hepatoma cells (2003), Cancer Res., 63, 8271-8277.
[Mottet 2005] Mottet, D.; Ruys, S.P.; Demazy, C.; Raes, M.; Michiels, C. Role for casein kinase 2 in the regulation of HIF-1 activity (2005), Int. J. Cancer, 117, 764-774.
[Mukai 2003] Mukai, H. The structure and function of PKN, a protein kinase having a catalytic domain homologous to that of PKC (2003), J. Biochem., 133, 17-27.
[Cho 2003] Cho, J.H.; Johnson, G.V. Glycogen synthase kinase 3beta phosphorylates tau at both primed and unprimed sites. Differential impact on microtubule binding (2003), J. Biol. Chem., 278, 187-193.
[Hernandez 2004] Hernandez, F.; Perez, M.; Lucas, J.J.; Mata, A.M.; Bhat, R.; Avila, J. Glycogen synthase kinase-3 plays a crucial role in tau exon 10 splicing and intranuclear distribution of SC35. Implications for Alzheimer's disease (2004), J. Biol. Chem., 279, 3801-3806.
[Cho 2004] Cho, J.H.; Johnson, G.V. Glycogen synthase kinase 3 beta induces caspase-cleaved tau aggregation in situ (2004), J. Biol. Chem., 279, 54716-54723.
[Stoothoff 2005] Stoothoff, W.H.; Cho, J.H.; McDonald, R.P.; Johnson, G.V. FRAT-2 preferentially increases glycogen synthase kinase 3 beta-mediated phosphorylation of primed sites, which results in enhanced tau phosphorylation (2005), J. Biol. Chem., 280, 270-276.
[Kenyon 2003] Kenyon, T.K.; Homan, E.; Storlie, J.; Ikoma, M.; Grose, C. Comparison of varicella-zoster virus ORF47 protein kinase and casein kinase II and their substrates (2003), J. Med. Virol., 70 Suppl 1, S95-102.
[Zhang 2006] Zhang, Y.; Li, H.L.; Wang, D.L.; Liu, S.J.; Wang, J.Z. A transitory activation of protein kinase-A induces a sustained tau hyperphosphorylation at multiple sites in N2a cells-imply a new mechanism in Alzheimer pathology (2006), J. Neural Transm., 2, 1-11.
[Auer 2005] Auer, A.; von Blume, J.; Sturany, S.; von Wichert, G.; Van Lint, J.; Vandenheede, J.; Adler, G.; Seufferlein, T. Role of the regulatory domain of protein kinase D2 in phorbol ester binding, catalytic activity, and nucleocytoplasmic shuttling (2005), Mol. Biol. Cell, 16, 4375-4385.
[Lambourne 2005] Lambourne, S.L.; Sellers, L.A.; Bush, T.G.; Choudhury, S.K.; Emson, P.C.; Suh, Y.H.; Wilkinson, L.S. Increased tau phosphorylation on mitogen-activated protein kinase consensus sites and cognitive decline in transgenic models for Alzheimer's disease and FTDP-17: evidence for distinct molecular processes underlying tau abnormalities (2005), Mol. Cell. Biol., 25, 278-293.
[Laramas 2007] Laramas, M.; Pasquier, D.; Filhol, O.; Ringeisen, F.; Descotes, J.L.; Cochet, C. Nuclear localization of protein kinase CK2 catalytic subunit (CK2alpha) is associated with poor prognostic factors in human prostate cancer (2007), Eur. J. Cancer, 43, 928-934.
[Swords 2010] Swords, R.; Mahalingam, D.; ODwyer, M.; Santocanale, C.; Kelly, K.; Carew, J.; Giles, F. Cdc7 kinase - a new target for drug development (2010), Eur. J. Cancer, 46, 33-40.
[Maloverjan 2010] Maloverjan, A.; Piirsoo, M.; Michelson, P.; Kogerman, P.; Osterlund, T. Identification of a novel serine/threonine kinase ULK3 as a positive regulator of Hedgehog pathway (2010), Exp. Cell Res., 316, 627-637.
[Lin C.; Tsai S.C.; Tseng M.T.; Peng S.F.; Kuo S.C.; Lin M.W.; Hsu Y.M.; Lee M.R.; Amagaya S.; Huang W.W.; Wu T.S.; Yang J.S. 2013] Lin C.; Tsai S.C.; Tseng M.T.; Peng S.F.; Kuo S.C.; Lin M.W.; Hsu Y.M.; Lee M.R.; Amagaya S.; Huang W.W.; Wu T.S.; Yang J.S. AKT serine/threonine protein kinase modulates baicalin-triggered autophagy in human bladder cancer T24 cells (2013), Int. J. Oncol., 42, 993-1000.
[Calamaras 2012] Calamaras, T.; Lee, C.; Lan, F.; Ido, Y.; Siwik, D.; Colucci, W. Post-translational modification of serine/threonine kinase LKB1 via adduction of the reactive lipid species 4-hydroxy-trans-2-nonenal (HNE) at lysine residue 97 directly inhibits kinase activity (2012), J. Biol. Chem., 287, 42400-42406.
[Asano 2011] Asano, J.; Nakano, A.; Oda, A.; Amou, H.; Hiasa, M.; Takeuchi, K.; Miki, H.; Nakamura, S.; Harada, T.; Fujii, S.; Kagawa, K.; Endo, I.; Yata, K.; Sakai, A.; Ozaki, S.; Matsumoto, T.; Abe, M. The serine/threonine kinase Pim-2 is a novel anti-apoptotic mediator in myeloma cells (2011), Leukemia, 25, 1182-1188.
[Matheny 2016] Matheny, R.W.; Geddis, A.V.; Abdalla, M.N.; Leandry, L.A. Phosphatidylinositol 3-kinase p110alpha mediates phosphorylation of AMP-activated protein kinase in myoblasts (2016), Biochem. Biophys. Res. Commun., 469, 1117-1122.
[Hu 2015] Hu, L.; Chen, H.; Cai, J.; Zhang, Y.; Qi, C.; Gong, H.; Zhai, Y.; Fu, H.; Yang, G.; Gao, C. Serine threonine tyrosine kinase 1 is a potential prognostic marker in colorectal cancer (2015), BMC Cancer, 15, 246.
[Fukasawa 2015a] Fukasawa, T.; Enomoto, A.; Miyagawa, K. Serine-threonine kinase 38 regulates CDC25A stability and the DNA damage-induced G2/M checkpoint (2015), Cell. Signal., 27, 1569-1575.
[Sommer 2013] Sommer, L.; Schaad, M.; Dames, S. NMR- and circular dichroism-monitored lipid binding studies suggest a general role for the FATC domain as membrane anchor of phosphatidylinositol 3-kinase-related kinases (PIKK) (2013), J. Biol. Chem., 288, 20046-20063.
[Chai 2015a] Chai, J.; Wang, S.; Han, D.; Dong, W.; Xie, C.; Guo, H. MicroRNA-455 inhibits proliferation and invasion of colorectal cancer by targeting RAF proto-oncogene serine/threonine-protein kinase (2015), Tumor Biol., 36, 1313-1321.
[Enerbaeck 2015b] Enerbaeck, S. Casein kinase 2 - a kinase that inhibits brown fat formation (2015), Cell Metab., 22, 958-959 .
[Fukasawa 2015b] Fukasawa, T.; Enomoto, A.; Miyagawa, K. Serine-threonine kinase 38 regulates CDC25A stability and the DNA damage-induced G2/M checkpoint (2015), Cell. Signal., 27, 1569-1575 .
[Mohl 2016b] Mohl, B.; Roy, P. Cellular casein kinase 2 and protein phosphatase 2A modulate replication site assembly of bluetongue virus (2016), J. Biol. Chem., 291, 14566-14574 .
[Greer 2014b] Greer, Y.; Westlake, C.; Gao, B.; Bharti, K.; Shiba, Y.; Xavier, C.; Pazour, G.; Yang, Y.; Rubin, J. Casein kinase 1delta functions at the centrosome and Golgi to promote ciliogenesis (2014), Mol. Biol. Cell, 25, 1629-1640 .
[Cerda 2015b] Cerda, O.; Caceres, M.; Park, K.; Leiva-Salcedo, E.; Romero, A.; Varela, D.; Trimmer, J.; Stutzin, A. Casein kinase-mediated phosphorylation of serine 839 is necessary for basolateral localization of the Ca2+-activated non-selective cation channel TRPM4 (2015), Pflugers Arch., 467, 1723-1732 .
[Herhaus 2015b] Herhaus, L.; Perez-Oliva, A.; Cozza, G.; Gourlay, R.; Weidlich, S.; Campbell, D.; Pinna, L.; Sapkota, G. Casein kinase 2 (CK2) phosphorylates the deubiquitylase OTUB1 at Ser16 to trigger its nuclear localization (2015), Sci. Signal., 8, ra35.
[An 2013b] An, N.; Lin, Y.; Mahajan, S.; Kellner, J.; Wang, Y.; Li, Z.; Kraft, A.; Kang, Y. Pim1 serine/threonine kinase regulates the number and functions of murine hematopoietic stem cells (2013), Stem Cells, 31, 1202-1212 .
[Chai 2015b] Chai, J.; Wang, S.; Han, D.; Dong, W.; Xie, C.; Guo, H. MicroRNA-455 inhibits proliferation and invasion of colorectal cancer by targeting RAF proto-oncogene serine/threonine-protein kinase (2015), Tumor Biol., 36, 1313-1321 .
[Kim 2020] Kim, H.; Han, Y.; Lee, J.; Lee, S. Casein kinase 2alpha enhances 5-fluorouracil resistance in colorectal cancer cells by inhibiting endoplasmic reticulum stress (2020), Anticancer Res., 40, 1419-1426 .
[Roach 2018] Roach, B.; Ngo, J.; Limso, C.; Oloja, K.; Bhandari, D. Identification and characterization of a novel phosphoregulatory site on cyclin-dependent kinase 5 (2018), Biochem. Biophys. Res. Commun., 504, 753-758 .
[Karthikeyan 2017] Karthikeyan, C.; Jharia, P.; Waiker, D.; Nusbaum, A.; Amawi, H.; Kirwen, E.; Christman, R.; Arudra, S.; Meijer, L.; Tiwari, A.; Trivedi, P. N-(1H-Pyrazol-3-yl)quinazolin-4-amines as a novel class of casein kinase 1delta/epsion inhibitors synthesis, biological evaluation and molecular modeling studies (2017), Bioorg. Med. Chem. Lett., 27, 2663-2667 .
[Hawkinson 2017] Hawkinson, J.; Sinville, R.; Mudaliar, D.; Shetty, J.; Ward, T.; Herr, J.; Georg, G. Potent pyrimidine and pyrrolopyrimidine inhibitors of testis-specific serine/threonine kinase 2 (TSSK2) (2017), ChemMedChem, 12, 1857-1865 .
[Rozpedek 2019] Rozpedek, W.; Pytel, D.; Nowak-Zdunczyk, A.; Lewko, D.; Wojtczak, R.; Diehl, J.; Majsterek, I. Breaking the DNA damage response via serine/threonine kinase inhibitors to improve cancer treatment (2019), Curr. Med. Chem., 26, 1425-1445 .
[Gocher 2017] Gocher, A.; Azabdaftari, G.; Euscher, L.; Dai, S.; Karacosta, L.; Franke, T.; Edelman, A. Akt activation by Ca2+/calmodulin-dependent protein kinase kinase 2 (CaMKK2) in ovarian cancer cells (2017), J. Biol. Chem., 292, 14188-14204 .
[Majumdar 2017] Majumdar, A.; Ahmad, F.; Sheikh, T.; Bhagat, R.; Pathak, P.; Joshi, S.; Seth, P.; Tandon, V.; Tripathi, M.; Saratchandra, P.; Sarkar, C.; Sen, E. miR-217-casein kinase-2 cross talk regulates ERK activation in ganglioglioma (2017), J. Mol. Med., 95, 1215-1226 .
[Dick 2020] Dick, S.; Federico, S.; Hughes, S.; Pye, V.; OReilly, N.; Cherepanov, P. Structural basis for the activation and target site specificity of CDC7 kinase (2020), Structure, 28, 954-962.e4 .